# HipAB regulon

Organism: Escherichia coli K-12 MG1655
Source: RegulonDB 14.5
Regulator type: transcription factor
Targets: 5 genes (0 activated, 5 repressed, 0 both)
Site symmetry: inverted-repeat
Sequences: binding site in capitals, flanks in lower case

The transcriptional repressor HipB, for "High persistence," is negatively autoregulated and controls the transcription of a critical persistence factor . hipB foms an operon with hipA, and the products of this operon are classified as a toxin (HipA)-antitoxin (HipB) system. This HipAB system is involved in the high persistence, which is the capacity of the bacteria to survive prolonged exposure to antibiotics , and Kawano et al. also showed that this system is important for survival during the long-term stationary phase . The crystal structure of the HipB-HipA-DNA complex has been solved at 2.68 Å resolution . The complex is tetrameric and is comprised of a HipB homodimer that interacts with DNA, sandwiched by a monomer of HipA on each side .

Regulated transcription units and genes:
- relA-mazEF (promoter relAp1, sigma70): relA, GDP/GTP pyrophosphokinase; mazE, antitoxin of the MazF-MazE toxin-antitoxin system MazE; mazF, endoribonuclease toxin MazF
    repressor, site atagtttatgTATCCTGTAACCCTGCAACGCTGGCTCGGGATAgcgaagcgtt at 5.0 from the transcription start; strong evidence (binding of purified proteins; gene expression analysis). PMID 24089053
- hipBA (promoter hipBp, sigma70): hipB, antitoxin/DNA-binding transcriptional repressor HipB; hipA, serine/threonine-protein kinase toxin HipA
    repressor, site atcctcctttTTATCCGCGATCGCGGATATcgcagcgttt at -85.5 from the transcription start; strong evidence (a person inferred or reviewed a computer inference of sequence function based on similarity to a consensus sequence.; binding of purified proteins; gene expression analysis). PMID 8021189
    repressor, site atcgcagcgtTTATCCCGTAGAGCGGATAAgatgtgtttc at -57.5 from the transcription start; strong evidence (a person inferred or reviewed a computer inference of sequence function based on similarity to a consensus sequence.; binding of purified proteins; gene expression analysis; high-throughput dna affinity purification (dap) sequencing). PMID 8021189, 34824476
    repressor, site ccagattgacTTATCCTCACTAAAGGATAAaacttataat at -18.5 from the transcription start; strong evidence (a person inferred or reviewed a computer inference of sequence function based on similarity to a consensus sequence.; binding of purified proteins; gene expression analysis; high-throughput dna affinity purification (dap) sequencing). PMID 8021189, 34824476
    repressor, site aaaacttataATATCCCCTTAAGCGGATAAacttgctgtg at 10.5 from the transcription start; strong evidence (a person inferred or reviewed a computer inference of sequence function based on similarity to a consensus sequence.; binding of purified proteins; gene expression analysis). PMID 8021189

Encoded by: hipB, hipA
Also called: HipBA
Active forms: HipAB
